Relations of Homo sapiens SARS2 in KEGG, through Pathway Commons
These relations were computed from reaction records, so a cited paper may support only one of the underlying steps.

SARS2 catalyses a step that follows the step catalysed by AGXT; CBS [PMID 19531479]; PISD; PSPH [PMID 9188776, 12213811]; PTDSS1; PTDSS2 [PMID 19014349]; SPTLC1; SRR.
SARS2 catalyses a step that precedes the step catalysed by ACSL4; ACSM5; ACSS2; ADK; ADPGK; ASNS; ASS1; CARNS1; DCK; FBP1; GMPS; HLCS; LIPT1; NADSYN1; NME1; NME1-NME2; NME2; NME3; NME4; NME5; NME6; NME7; NT5C; PAPSS2; PKLR.
SARS2 catalyses a step that precedes the step catalysed by PKM; PPCS; SEPHS1; SLC27A5.